MNXR162238: Phospholipase D (18:1(9Z)/20:5(5Z,8Z,11Z,14Z,17Z)) (phosphatidylethanolamine)

Reaction: 1-9-octadecenoyl-2-5,8,11,14,17-eicosapentaenoyl-sn-glycerol-3-phosphate + ethanolamine = Phosphatidylethanolamine(18:1(9Z)/20:5(5Z,8Z,11Z,14Z,17Z)) + H2O
Not balanced or not checked.
Compounds:
- 1-9-octadecenoyl-2-5,8,11,14,17-eicosapentaenoyl-sn-glycerol-3-phosphate (MNXM1093559; biggM:pa1819Z205n3)
- ethanolamine (MNXM218; chebi:57603), C2H8NO, charge 1, SMILES [NH3+]CCO
- Phosphatidylethanolamine(18:1(9Z)/20:5(5Z,8Z,11Z,14Z,17Z)) (MNXM1093883; biggM:pe1819Z205n3)
- H2O (WATER; mnx:WATER), H2O, charge 0, SMILES [H]O[H]

The same reaction in each source database:
- BiGG PLDPE_OLE_EPA_c (Phospholipase D (18:1(9Z)/20:5(5Z,8Z,11Z,14Z,17Z)) (phosphatidylethanolamine)): Ethanolamine + H+ + 1-9-octadecenoyl-2-5,8,11,14,17-eicosapentaenoyl-sn-glycerol-3-phosphate = H2O H2O + Phosphatidylethanolamine(18:1(9Z)/20:5(5Z,8Z,11Z,14Z,17Z))
